Relations of Homo sapiens TPRKB in Comparative Toxicogenomics Database, through Pathway Commons
Pathway Commons computed the links between genes from records about chemicals. Many just mean that two genes share a chemical or a treatment in the cited papers.

TPRKB has its state changed by AQP7 [PMID 11972053, 32406909]; AQP9 [PMID 11972053, 19341753, 32406909]; AS3MT [PMID 28537708, 32406909]; CTSL [PMID 23968587, 32406909]; GSTO1 [PMID 16930657, 32406909]; PNP [PMID 12928150, 19248796, 32406909]; SLCO1B1 [PMID 16479312, 32406909].
TPRKB is affected by 17beta-estradiol [PMID 23019147]; CGP 52608 [PMID 28238834]; Copper [PMID 24690739]; Resveratrol [PMID 23557933]; acrolein [PMID 32699268]; aflatoxin B1 [PMID 27153756]; alpha-pinene [PMID 32699268]; arsenite(3-) [PMID 32406909]; benzo[a]pyrene [PMID 27901495]; bisphenol A [PMID 29275510, 31601247, 34947998]; cadmium atom [PMID 35301059, 37325564]; cisplatin [PMID 27392435]; crocidolite asbestos [PMID 29523930]; dicrotophos [PMID 28302478]; disodium selenite [PMID 18175754]; disulfiram [PMID 24690739]; ozone [PMID 32699268]; thimerosal [PMID 27188386]; valproic acid [PMID 17292431, 25979313, 29154799]; volatile organic compound [PMID 32699268]; vorinostat [PMID 27188386].
TPRKB is in a complex with G3BP1; RORA.